LCE2C (Homo sapiens): relations recorded in Comparative Toxicogenomics Database
Gene-to-gene relations here were derived automatically, often by joining two papers through a shared chemical. They need not mean that one gene acts on the other.

LCE2C is affected by Arsenic [PMID 32525701]; CGP 52608 [PMID 28238834]; Lactic Acid [PMID 30851411]; Resveratrol [PMID 23557933]; aflatoxin B1 [PMID 27153756]; benzo[a]pyrene [PMID 27901495]; copper(II) sulfate [PMID 19549813]; paracetamol [PMID 26690555].
LCE2C is in a complex with RORA.